Candidate Homo sapiens genes, from OCR of the figure and alias matching: BAD, RXRA, EGFR, BAS, EGF, ERBB2, RAN, TRADD, MT-CO2

Caption: The GPL pathway constructed in this study. The orange nodes represent the potential disease protein targets, while the green nodes represent the relevant targets in the pathway.
Paper: A Systems Pharmacology Approach for Identifying the Multiple Mechanisms of Action of the Wei Pi Xiao Decoction for the Treatment of Gastric Precancerous Lesions. Liangjun Yang, et al. Evid Based Complement Alternat Med. 2019;2019:1562707. PMC6378068, F5
Pathway figure: GPL pathway constructed in this study
